Reaction: FADH2 (MNXM1105762) [side 1] = FADH2 (MNXM1105762) [side 2]
Mass and charge balanced. Transport between compartments.

The same reaction in each source database:
- BiGG: Flavin adenine dinucleotide reduced [chloroplast] = Flavin adenine dinucleotide reduced [cytosol]
- BiGG: Flavin adenine dinucleotide reduced [mitochondrion] = Flavin adenine dinucleotide reduced [cytosol]
- BiGG: Flavin adenine dinucleotide reduced [endoplasmic reticulum] = Flavin adenine dinucleotide reduced [cytosol]
- BiGG: Flavin adenine dinucleotide reduced [peroxisome] = Flavin adenine dinucleotide reduced [cytosol]
- ModelSEED: FADH2 [inside] = FADH2 [outside]
- VMH: Flavin adenine dinucleotide reduced [cytosol] => Flavin adenine dinucleotide reduced [endoplasmic reticulum]
- VMH: Flavin adenine dinucleotide reduced [cytosol] => Flavin adenine dinucleotide reduced [peroxisome]

Names: FADH2 transport, chloroplast; FADH2 transport, mitochondria; FADH2 transporter, endoplasmic reticulum; FADH2 transport, glyoxysome; R_Intracellular_FADH2_transport_between_cytosol_and_peroxisome; R_Intracellular_FADH2_transport; R_cxTrasport_C01352; TR_met814_c_v; TR_met814_c_m; TR_met814_c_p

Source identifiers: BiGG FADH2th, BiGG FADH2tm, BiGG FADH2tru, BiGG FADH2tx, ModelSEED rxn31570, ModelSEED rxn32642, ModelSEED rxn32646, ModelSEED rxn32648, VMH FADH2tru, VMH FADH2tx
MetaNetX MNXR179892
